Organism: Homo sapiens
Location: Cytoplasm; Golgi apparatus membrane; Peripheral membrane protein; Cytoplasmic side
General function: Involved in ARF GTPase activator activity
Specific function: GTPase-activating protein (GAP) for ADP ribosylation factor 1 (ARF1). Hydrolysis of ARF1-bound GTP may lead to dissociation of coatomer from Golgi-derived membranes to allow fusion with target membranes
Domains: ArfGap (PF01412)

Associated metabolites:
Guanosine triphosphate

Gene Ontology:
Function: cation binding; gtpase regulator activity; nucleoside-triphosphatase regulator activity; enzyme regulator activity; small gtpase regulator activity; arf gtpase activator activity; ion binding; zinc ion binding; transition metal ion binding; binding; metal ion binding
Process: regulation of nucleotide catabolic process; regulation of nucleotide metabolic process; regulation of purine nucleotide catabolic process; regulation of gtp catabolic process; regulation of gtpase activity; regulation of ras gtpase activity; regulation of arf gtpase activity; regulation of nucleobase, nucleoside, nucleotide and nucleic acid metabolic process; regulation of cellular metabolic process; regulation of metabolic process; regulation of biological process; biological regulation

References:
PMID 14702039, PMID 15489334, PMID 19608861, PMID 18669648, PMID 19690332, PMID 17081983, PMID 17924679, PMID 18187866, PMID 10591208, PMID 19413330, PMID 17974005, PMID 16959974, PMID 15461802, PMID 12529303, PMID 17760859, PMID 10704287, PMID 11172815

Protein: ADP-ribosylation factor GTPase-activating protein 3 (gene ARFGAP3, UniProt Q9NP61, HMDBP08307, locus 22q13.2); also called ARF GAP 3